Curated chemical-gene interactions, Comparative Toxicogenomics Database
Organism: Oryctolagus cuniculus

The compound affects the localization of protein:
- DRD1 (PMID 17202482)

The compound results in increased secretion of protein:
- EDN1 (PMID 17578707)

Compound: Cocaine (MeSH D003042)
